superpathway of tetrahydrofolate biosynthesis

Organism: Escherichia coli K-12 MG1655
Source: EcoCyc 27.1

Identifier: PWY-6612
Synonyms: folic acid biosynthesis; folate biosynthesis; THF biosynthesis
Pathway class: Folate Biosynthesis
Part of: superpathway of chorismate metabolism
Sub-pathways: 4-aminobenzoate biosynthesis I; 6-hydroxymethyl-dihydropterin diphosphate biosynthesis I; tetrahydrofolate biosynthesis I
Linked pathways: GTP -> superpathway of guanosine nucleotides de novo biosynthesis II; chorismate -> chorismate biosynthesis I; tetrahydropteroyl mono-L-glutamate -> folate polyglutamylation

Steps:
[4-aminobenzoate biosynthesis I]
1. L-glutamine + chorismate => 4-amino-4-deoxychorismate + L-glutamate (EC 2.6.1.85; PABASYN-RXN)
   enzyme: 4-amino-4-deoxychorismate synthase, encoded by pabA (b3360) + pabB (b1812); cofactors: Mg2+; inhibited by 6-diazo-5-oxonorleucine (competitive), cycloheptadienyl, 6-diazo-5-oxonorleucine; Km L-glutamine 520 µM, L-glutamine 960 µM, chorismate 13 µM, chorismate 4.2 µM, L-glutamine 1600 µM; kcat L-glutamine 0.653333 /s, chorismate 0.53 /s, L-glutamine 0.67 /s; evidence: experimental, PMID 2251281, 3311153, 20170126, 2656685, 7592344, 1637823, 14982443, 16605270, 31121180. Note: PabB can utilize ammonia to aminate chorismate and produce 4-amino-4-deoxychorismate in vitro. The equilibrium constant between chorismate and 4-amino-4-deoxychorismate is 6.1 M^-1; the KM for chorismate is 67 µM, and the kcat is 0.098 s^-1.  The optimum pH for the glutaminase reaction component is 7.75-8.75 and has a kcat of 17 min^-1 [PMID 1637823].
2. 4-amino-4-deoxychorismate => H+ + 4-aminobenzoate + pyruvate (EC 4.1.3.38; ADCLY-RXN)
   enzyme: aminodeoxychorismate lyase, encoded by pabC (b1096); cofactors: pyridoxal 5'-phosphate; evidence: experimental, PMID 2071583, 1644759, 2251281, 2656685, 11011151, 11975992. Note: The enzyme does not utilize chorismate as a substrate [PMID 2251281]. The apparent equilibrium constant of the reaction under physiological conditions is approximately 4x1032 [PMID 11975992].
[6-hydroxymethyl-dihydropterin diphosphate biosynthesis I]
3. GTP + H2O => H+ + formate + 7,8-dihydroneopterin 3'-triphosphate (EC 3.5.4.16; GTP-CYCLOHYDRO-I-RXN)
   enzyme: GTP cyclohydrolase I, encoded by folE (b2153); cofactors: Zn2+; activated by K+, UTP (allosteric), K+ (allosteric), a divalent cation (allosteric); inhibited by tetrahydrobiopterin (allosteric), dGTP (competitive), GDP (competitive), dTTP (competitive), ADP (competitive), ATP (competitive), UTP (competitive), phosphate (uncompetitive), guanosine tetraphosphate (competitive), phosphate, L-ascorbate, a chelate-complex; Km GTP 100 µM; evidence: experimental, PMID 8618856, 11056154, 11087827, 12297008. Note: Purification of the enzyme reported in [PMID 4296838, 821948] used E. coli B. The source of the enzyme reported in [PMID 1459137] is unclear.
4. 7,8-dihydroneopterin 3'-triphosphate + H2O => H+ + 7,8-dihydroneopterin 3'-phosphate + diphosphate (EC 3.6.1.67; H2NEOPTERINP3PYROPHOSPHOHYDRO-RXN)
   enzyme: dihydroneopterin triphosphate diphosphatase, encoded by nudB (b1865); cofactors: Mg2+; inhibited by dTTP, 7,8-dihydroneopterin 3'-phosphate, diphosphate; Km 7,8-dihydroneopterin 3'-triphosphate 270 µM; kcat 7,8-dihydroneopterin 3'-triphosphate 11.6 /s; evidence: experimental, PMID 4362677, 17698004
5. 7,8-dihydroneopterin 3'-phosphate + H2O => 7,8-dihydroneopterin + phosphate (EC 3.6.1; DIHYDRONEOPTERIN-MONO-P-DEPHOS-RXN)
   enzyme: dihydroneopterin monophosphate dephosphorylase, gene not recorded (protein DIHYDRONEOPTERIN-MONO-P-DEPHOS-MONOMER)
6. 7,8-dihydroneopterin => glycolaldehyde + 6-(hydroxymethyl)-7,8-dihydropterin (EC 4.1.2.25; H2NEOPTERINALDOL-RXN)
   enzyme: dihydroneopterin aldolase, encoded by folB (b3058); activated by EDTA; inhibited by 7,8-dihydropterin, 6-(hydroxymethyl)-7,8-dihydropterin (competitive), 10-formyldihydrofolate, 7,8-dihydropteroate, 6-formylpterin, 6-methyl-H2-pterin, 2-amino-6-carboxamido-7,8-dihydropteridin-4-one, 2-amino-6-hydroxymethyl-7,7-dimethyl-7,8-dihydropteridin-4-one; Km 7,8-dihydroneopterin 64 µM; evidence: experimental, PMID 9651328, 17017801, 17176045, 17388809. Note: The enzyme was first purified from E. coli B [PMID 4912541].  Kinetics of the enzyme were determined at 37°C [PMID 9651328]. Binding constants of wild type and mutant enzymes were determined in [PMID 17017801, 17176045, 17388809].
7. 6-(hydroxymethyl)-7,8-dihydropterin + ATP => H+ + (7,8-dihydropterin-6-yl)methyl diphosphate + AMP (EC 2.7.6.3; H2PTERIDINEPYROPHOSPHOKIN-RXN)
   enzyme: 2-amino-4-hydroxy-6-hydroxymethyldihydropteridine diphosphokinase, encoded by folK (b0142); cofactors: Mg2+; Km ATP 17 µM, 6-(hydroxymethyl)-7,8-dihydropterin 1.6 µM; evidence: experimental, PMID 1657875, 10751386, 12578371. Note: The enzyme was first purified from E. coli B [PMID 4304228].  The enzyme is highly specific for ATP [PMID 10751386].
[tetrahydrofolate biosynthesis I]
8. 4-aminobenzoate + (7,8-dihydropterin-6-yl)methyl diphosphate => 7,8-dihydropteroate + diphosphate (EC 2.5.1.15; H2PTEROATESYNTH-RXN)
   enzyme: dihydropteroate synthase, encoded by folP (b3177); cofactors: Mg2+; inhibited by a sulfonamide (competitive), a diaryl sulfone derivative (competitive), p-aminobenzoyl glutamate (competitive), a 5-nitroisocytosine derivative (competitive), 7,8-dihydropteroate (competitive); Km 4-aminobenzoate 0.57 µM, 4-aminobenzoate 2.5 µM, 4-aminobenzoate 0.5 µM, (7,8-dihydropterin-6-yl)methyl diphosphate 1.9 µM; evidence: experimental, PMID 1657875. Note: The enzyme was shown to utilize p-aminobenzoylglutamate as substrate to produce dihydrofolate, but this substrate was ten times less efficient than 4-aminobenzoate as substrate and 4-aminobenzoate was concluded to be the physiological substrate [PMID 4919883].
9. L-glutamate + 7,8-dihydropteroate + ATP => H+ + 7,8-dihydrofolate monoglutamate + phosphate + ADP (EC 6.3.2.12; DIHYDROFOLATESYNTH-RXN)
   enzyme: dihydrofolate synthetase, encoded by folC (b2315); inhibited by dihydroisopteroate (competitive), dihydrohomopteroate (competitive), 7,8-dihydrofolate monoglutamate (competitive), dihydro-10-thiopteroate (competitive); Km ATP 6.9 µM, 7,8-dihydropteroate 0.6 µM, L-glutamate 3900 µM; evidence: experimental, PMID 2985605
10. a 7,8-dihydrofolate + NADPH + H+ => a tetrahydrofolate-glutamate + NADP+ (EC 1.5.1.3; DIHYDROFOLATEREDUCT-RXN)
   enzyme: dihydrofolate reductase, encoded by folA (b0048); inhibited by putrescine, 2,4-diamino-6-methyl-5,3'-(3-trifluoromethylphenoxy)prop-1'-yloxypyrimidine (competitive), 2,4-diamino-6-ethyl-5,3'-(2-trifluoromethylphenoxy)prop-1'-yloxypyrimidine (competitive), Na+, 2,4-diamino-6-ethyl-5,3'-(2-cyclohexylphenoxy)prop-1'-yloxypyrimidine (competitive), Rb+, Ba2+, Ca2+, trimethoprim (competitive), Mg2+, spermine, ethylenediamine, methotrexate (competitive), 1,4-bis-{[N-(1-imino-1-guanidino-methyl)]sulfanylmethyl}-3,6-dimethyl-benzene (competitive), 2,4-diamino-6-ethyl-5,3'-(2-trifluoromethyl-4-sulphonamidophenoxy)prop-1'-yloxypyrimidine, 1-(p-butylphenyl)-2,2-dimethyl-4,6-diamino-1,2-dihydro-s-triazine, 2,4-diamino-6-methyl-5,3'-(2-trifluoromethylphenoxy)prop-1'-yloxypyrimidine (competitive), 2,4-diamino-6-methyl-5,3'-(3-nitrophenoxy)prop-1'-yloxypyrimidine (competitive), K+, cadaverine, pyrimethamine (competitive), Cs+, spermidine, 5-[[4-methoxy-3-(phenylmethoxy)phenyl]methyl]-2,4-pyrimidinediamine, calcium chloride, barium chloride; Km a 7,8-dihydrofolate 1.6 µM, a 7,8-dihydrofolate 1.3 µM, a 7,8-dihydrofolate 0.7 µM, a 7,8-dihydrofolate 0.97 µM, a 7,8-dihydrofolate 1.2 µM, NADPH 1.9 µM, NADPH 2.52 µM, NADPH 4.6 µM, NADPH 4.8 µM, a 7,8-dihydrofolate 1 µM, NADPH 6.8 µM, a 7,8-dihydrofolate 3.2 µM; kcat a 7,8-dihydrofolate 24.8 /s, a 7,8-dihydrofolate 5.3 /s, a 7,8-dihydrofolate 5.4 /s, a 7,8-dihydrofolate 12.6 /s, a 7,8-dihydrofolate 13.7 /s, a 7,8-dihydrofolate 24.6 /s, NADPH 19.2 /s, a 7,8-dihydrofolate 18.4 /s; evidence: experimental, PMID 46. Note: The enzyme utilized NADH and folate as alternative substrates, but the apparent Kms were 268 μM and 16 μM, respectively [PMID 46].  Kinetic parameters for the E. coli B enzyme have been reported [PMID 4401227].  Inhibitory 1-phenyl-6,6-dimethyl-1,3,5-triazine-2,4-diamine derivatives have been studied in detail [PMID 26414808].
   enzyme: dihydrofolate reductase, encoded by folM (b1606); inhibited by methotrexate (competitive); Km a 7,8-dihydrofolate 4.3 µM, NADPH 1.9 µM, a 7,8-dihydrofolate 9.5 µM; kcat a 7,8-dihydrofolate 0.24 /s; evidence: experimental, PMID 14617668, 24517487. Note: The enzyme can not reduce folate or biopterin [PMID 14617668].  The addition of an osmolyte decreases the kcat/Km for dihydrofolate [PMID 24517487].

Genes (11): pabA, pabB, pabC, folE, nudB, folB, folK, folP, folC, folA, folM
